Oxidative pathways of alcohol metabolism
Role of Chronic Alcoholism Causing Cancer in Omnivores and Vegetarians through Epigenetic Modifications. Syed Aaquil Hasan Syed Javid Hasan, et al. Glob Med Genet. 2020 Oct;7(3):80-86. PMC7772008, F3

Oxidative pathways of alcohol metabolism. Alcohol is metabolized mainly in the cytosol by alcohol dehydrogenase (ADH) to produce acetaldehyde. At high levels of alcohol consumption, an enzyme in the endoplasmic reticulum, cytochrome P450 IIE1 (CYP2E1), becomes involved in metabolizing alcohol to acetaldehyde; this enzyme also is induced by chronic drinking. A catalase-mediated reaction in the peroxisomes is considered a minor metabolic pathway of alcohol metabolism. Acetaldehyde is further metabolized to acetate in the mitochondria. Alcohol metabolism results in the formation of NADH (reduced nicotinamide adenine dinucleotide) and thus changes the redox state of hepatocytes (i.e., increases the ratio of NADH/NAD + ). Both alcohol metabolism by CYP2E1 and the re-oxidation of NADH via the electron transport chain in the mitochondria results in the formation of reactive oxygen species (ROS). NAD + , nicotinamide adenine dinucleotide. (Reproduced with permission of Zakhari 2 ).
